Analytical Strategy of “Ion Induction and Deduction Based on Net-Hubs” for the Comprehensive Characterization of Naringenin Metabolites In Vivo and In Vitro Using a UHPLC-Q-Exactive Orbitrap Mass Spectrometer
The Analytical Strategy of “Ion Induction and Deduction Based on Net-Hubs” for the Comprehensive Characterization of Naringenin Metabolites In Vivo and In Vitro Using a UHPLC-Q-Exactive Orbitrap Mass Spectrometer. Yi-Fang Cui, et al. Molecules. 2022 Nov;27(21):7282. PMC9658627, F5

The possible metabolic pathways of naringenin. (A): the possible metabolic pathway of naringenin by “reaction I”; (B): the possible metabolic pathway of naringenin by “reaction II”.
